Relations of Homo sapiens PRKG1 in INOH, through Pathway Commons
These relations were computed from reaction records, so a cited paper may support only one of the underlying steps. Where INOH names a whole class, such as kinases, every member is listed, tested or not.

PRKG1 changes the state of AKT1 [PMID 13678960, 15996891, 16303314]; AKT2 [PMID 13678960, 15996891, 16303314]; AKT3 [PMID 13678960, 15996891, 16303314].
PRKG1 controls phosphorylation of AKT1 [PMID 15996891, 16303314]; AKT2 [PMID 15996891, 16303314]; AKT3 [PMID 15996891, 16303314].